Ribonucleoside-diphosphate reductase variant 1
Organism: Saccharomyces cerevisiae S288C
Complex Portal accession: CPX-1102
Also called: Ribonucleotide-diphosphate reductase; Ribonucleotide reductase; RNR; 2'-deoxyribonucleoside-diphosphate:oxidized-thioredoxin 2'-oxidoreductase; Ribonucleoside 5'-diphosphate reductase; Ribonucleoside diphosphate reductase; Ribonucleotide diphosphate reductase
Assembly: Heterotetramer

Catalyzes the reduction of ribonucleotides to the corresponding deoxyribonucleotides, an essential step in the de novo synthesis of monomeric precursors for DNA replication and repair. The catalytically active form is an alpha2beta2 tetramer. The homodimeric alpha subunit, called R1, houses the active site, composed of redox-active disulfides, and binding sites for allosteric effectors, ribonucleoside diphosphates. The beta subunit, called R2, contains a di-iron cluster that in its reduced state reacts with dioxygen to form a stable tyrosyl radical (Y*) and a di-iron(III) cluster. This essential Y* is proposed to generate a thiyl radical, located on a cysteine residue in the R1 active site, that initiates ribonucleotide reduction. The enzyme is allosterically controlled by relative levels of dNTPs. This variant is found in all cell states, a related variant (CPX-1103) is only found in damaged or growth-arrested cells. the small subunit, RNR2-RNR4, is nuclear while the large subunit, RNR1, is cytoplasmic. In response to S-phase or DNA-damage, RNR2-RNR4 enters the cytoplasm to bind RNR1.

Properties: Sedimention coefficient = 9.7 S

Gene Ontology: ribonucleoside-diphosphate reductase complex (GO:0005971); deoxyribonucleotide biosynthetic process (GO:0009263); ribonucleoside-diphosphate reductase activity, thioredoxin disulfide as acceptor (GO:0004748); ATP binding (GO:0005524); cytoplasm (GO:0005737)

Components:
1. iron cation (CHEBI:24875), 2 copies
2. RNR2 (Ribonucleoside-diphosphate reductase small chain 1, UniProt P09938), 1 copy
3. RNR1 (Ribonucleoside-diphosphate reductase large chain 1, UniProt P21524), 2 copies
4. RNR4 (Ribonucleoside-diphosphate reductase small chain 2, UniProt P49723), 1 copy

EC: 1.17.4.1
PDB structures: 2cvy, 1JK0, 1ZZD
Evidence: physical interaction evidence used in manual assertion (ECO:0000353); intact:EBI-1396608
References: PMID 16537480, PMID 16537479